A biochemical reaction

## Equation
N-Hydroxy-L-phenylalanine + Oxygen + [Reduced NADPH---hemoprotein reductase] <=> N,N-Dihydroxy-L-phenylalanine + [Oxidized NADPH---hemoprotein reductase] + H2O

## Compounds
  H2O (C00001, H2O)
  Oxygen (C00007, O2)
  [Reduced NADPH---hemoprotein reductase] (C03024)
  [Oxidized NADPH---hemoprotein reductase] (C03161)
  N-Hydroxy-L-phenylalanine (C19712, C9H11NO3)
  N,N-Dihydroxy-L-phenylalanine (C19715, C9H11NO4)

## Substrate-product pairs
  NADPH / NADP+ (RC00001)
  N-Hydroxy-L-phenylalanine / N,N-Dihydroxy-L-phenylalanine (RC01918)

## Pathways
  Cyanoamino acid metabolism (map00460)
  Metabolic pathways (map01100)
  Biosynthesis of secondary metabolites (map01110)

This reaction is N-hydroxy-L-phenylalanine,NADPH:oxygen oxidoreductase (N-hydroxylating).
KEGG reaction R09580

## Enzymes
  phenylalanine N-monooxygenase (EC 1.14.14.40)

## Orthologs
  phenylalanine N-monooxygenase (CYP79A2, K12153): Arabidopsis CYP79A2, CYP79A3P

## Comment
  the second step of three-step reaction (see R09578, R09579+R09580+R09581)

## Cross-references
  RHEA: 24999
